4-methyleneglutaminase
EC 3.5.1.67
Class: Hydrolases > Acting on carbon-nitrogen bonds, other than peptide bonds > In linear amides
Systematic name: 4-methylene-L-glutamine amidohydrolase
Also called: 4-methyleneglutamine deamidase; 4-methyleneglutamine amidohydrolase

Reaction
* 4-methylene-L-glutamine + H2O = 4-methylene-L-glutamate + NH3

Reactions in KEGG
* 4-Methylene-L-glutamine + H2O <=> 4-Methylene-L-glutamate + Ammonia (R02712)

Substrates
* 4-methylene-L-glutamine; H2O

Products
* 4-methylene-L-glutamate; NH3

Pathways
* C5-Branched dibasic acid metabolism (map00660)

History
* EC 3.5.1.67 created 1989

References
* Ibrahim SA et al. Preparation and properties of 4-methyleneglutaminase from the leaves of peanut (Arachis hypogaea). Phytochemistry 23:1545-1549 (1984)
